EIF4E2: innate immunity interactions
Curated in InnateDB. Organism: Homo sapiens.

- AES interacts with EIF4E2 (physical association). two hybrid, PMID 25416956
- APP interacts with EIF4E2 (physical association). protein array, PMID 21832049
- EIF4E2 interacts with Eif4ebp1 (physical association). isothermal titration calorimetry, PMID 17368478
- EIF4E2 interacts with Stat3 (physical association). pull down, epithelial cell, embryonic kidney cell line, PMID 24013128
- EIF4EBP1 interacts with EIF4E2 (physical association). anti tag coimmunoprecipitation, kidney cell line, PMID 15094042; isothermal titration calorimetry, PMID 17368478; coimmunoprecipitation, PMID 15094042